Proposed sources of NOD1 activation and corresponding physiologic, endocrine, and cell tissue communication events leading to insulin resistance in different tissues
NOD1: An Interface Between Innate Immunity and Insulin Resistance. Sydney L Rivers, et al. Endocrinology. 2019 May;160(5):1021-1030. PMC6477778, F1

Proposed sources of NOD1 activation and corresponding physiologic, endocrine, and cell tissue communication events leading to insulin resistance in different tissues. Generic NOD1 activation by bacterial peptidoglycans (PAMPs) or metabolites (DAMPs) initiate a downstream inflammatory signal cascade in which the adaptor protein, RIPK2, interacts with NOD1 via its caspase recruitment domain (CARD) motif. Subsequent recruitment and activation of TAK1 enhances MAPK and NF-κB signaling. Crosstalk between the insulin receptor pathway and both NF-κB and MAPK signaling can occur through inhibitory inputs of IKKβ and JNK on IRS1,2 phosphorylation, reducing insulin signaling and, thus, contributing to insulin resistance. Circulating proinflammatory cytokines—NF-κB signaling promoted proinflammatory cytokine gene and protein expression, establishing a feed-forward cascade in which cytokines can bind to their respective receptors and propagate downstream inflammatory signaling on the same, neighbor, or distal cell. Enhanced inflammation in target cells attenuates insulin receptor signaling, thereby participating in the onset of whole-body insulin resistance. NOD1 signaling in cells of hematopoietic origin amplifies peripheral inflammation and insulin resistance—NOD1 activation in hematopoietic cells promotes changes in macrophage polarization, converting anti-inflammatory macrophages to a proinflammatory state. Elevated proinflammatory cytokine secretion and increased proinflammatory macrophage infiltration in adipose and peripheral tissues results in heightened inflammation in target tissues and corresponding reductions in insulin signaling. The NOD1-dependent influx in proinflammatory macrophages is accompanied by an increase in neutrophil infiltration, which together are thought to participate in inflammation-mediated insulin resistance. NOD1 signaling in adipose tissue stimulates lipolysis and reduces insulin-stimulated glucose uptake—increased inflammation and cytokine secretion in adipose tissue as a result of autonomous activation of NOD1 and infiltration of immune cells collectively dampen insulin receptor signaling. Loss of phosphatidylinositol 3-kinase (PI3K)/AKT activity translates to reduced GLUT4 membrane translocation, thereby decreasing insulin-stimulated glucose uptake. NOD1-induced inflammation also enhances adipose lipolysis via proposed NF-κB/PKA– and ERK-dependent pathways, increasing hormone sensitive lipase (HSL) activity. Elevated circulating FFAs travel to, and accumulate in, metabolically active tissues, where they can convert into lipid metabolites and stimulate PKC isoforms. Enhanced PKC signaling in the liver and muscle mediates changes in local insulin receptor signaling, contributing to the onset of hepatic and peripheral insulin resistance, respectively. However, NOD1 activation might also occur directly in liver and skeletal muscle.

Automatic matches of the figure's words to Homo sapiens gene names (unchecked): NOD1, RIPK2, PC
